# bta-miR-2904

Organism: Bos taurus
Source: miRTarBase
Content: experimentally tested microRNA to target interactions; genes are those of the organism named

Repressed targets with strong evidence (1):
- TRIB3 (tribbles pseudokinase 3): Luciferase reporter assay, RNA-seq, qRT-PCR; PMID 33343617
